Reaction: Chorismate + Ammonia <=> 2-Amino-2-deoxyisochorismate + H2O
KEGG reaction R12937

## Equation
Chorismate + Ammonia <=> 2-Amino-2-deoxyisochorismate + H2O

## Compounds
- H2O (C00001, H2O)
- Ammonia (C00014, NH3)
- Chorismate (C00251, C10H10O6)
- 2-Amino-2-deoxyisochorismate (C18054, C10H11NO5)

## Substrate-product pairs
- Chorismate / 2-Amino-2-deoxyisochorismate (RC02387)

## Enzymes
- 4-amino-4-deoxychorismate synthase (2-amino-4-deoxychorismate-forming) (EC 2.6.1.123)

## Comment
- the second step of three-step reaction (see R12939, R00256+R12937+R12938)
